A compound

Properties
Formula: C3H8O2
Exact mass: 76.0524
Mol weight: 76.09

Reactions
this compound + NAD+ <=> 3-Hydroxypropanal + NADH + H+ (R03119, EC 1.1.1.202)

Pathways
Glycerolipid metabolism (map00561)

The compound described above: Propane-1,3-diol
KEGG compound C02457
Also called: 1,3-Propanediol; Trimethylene glycol

Cross-references
CAS: 504-63-2
PubChem: 5477
PDB-CCD: PDO[PDBj]
NIKKAJI: J2.606I
